Gap junction (SBML model, repository biomodels-net/path2models)

Organism: Homo sapiens
Annotated as: KEGG hsa04540, GO:0005921

Model of “Gap junction” in “Homo sapiens (human)”
Gap junctions contain intercellular channels that allow direct communication between the cytosolic compartments of adjacent cells. Each gap junction channel is formed by docking of two 'hemichannels', each containing six connexins, contributed by each neighboring cell. These channels permit the direct transfer of small molecules including ions, amino acids, nucleotides, second messengers and other metabolites between adjacent cells. Gap junctional communication is essential for many physiological events, including embryonic development, electrical coupling, metabolic transport, apoptosis, and tissue homeostasis. Communication through Gap Junction is sensitive to a variety of stimuli, including changes in the level of intracellular Ca2+, pH, transjunctional applied voltage and phosphorylation/dephosphorylation processes. This figure represents the possible activation routes of different protein kinases involved in Cx43 and Cx36 phosphorylation.
Original Entry
KGML comment: “Creation date: Oct 6, 2010 10:20:09 +0900 (JST)”
KGML version was: 0.71

Compartments: Gap junction (size 1)

Species
- Lysophosphatidate: symbol qual_Lysophosphatidate; KEGG C00681; CHEBI:16975. Original Kegg Entry Lysophosphatidic acid All given names: 1-Acyl-sn-glycerol 3-phosphate 2-Lysophosphatidate Lysophosphatidate Lysophosphatidic acid Formula: C4H8O7PR
- Ca2+: symbol qual_Ca2; KEGG C00076; CHEBI:29108. Original Kegg Entry Calcium ion All given names: Calcium cation Ca2+ Calcium(2+) Calcium ion Formula: Ca
- Ins(1,4,5)P3: symbol qual_Ins145P3; KEGG C01245; CHEBI:16595. Original Kegg Entry Ins(1,4,5)P3 All given names: D-myo-Inositol 1,4,5-trisphosphate 1D-myo-Inositol 1,4,5-trisphosphate Inositol 1,4,5-trisphosphate Ins(1,4,5)P3 Formula: C6H15O15P3
- cGMP: symbol qual_cGMP; KEGG C00942; CHEBI:16356. Original Kegg Entry cGMP All given names: 3',5'-Cyclic GMP Guanosine 3',5'-cyclic monophosphate Guanosine 3',5'-cyclic phosphate Cyclic GMP cGMP Formula: C10H12N5O7P
- Diglyceride: symbol qual_Diglyceride; KEGG C00165; CHEBI:18035. Original Kegg Entry Diglyceride All given names: Diacylglycerol Diglyceride Formula: C5H6O5R2
- cAMP: symbol qual_cAMP; KEGG C00575; CHEBI:17489. Original Kegg Entry cAMP All given names: 3',5'-Cyclic AMP Cyclic adenylic acid Cyclic AMP Adenosine 3',5'-phosphate Adenosine 3',5'-cyclic phosphate cAMP Formula: C10H12N5O6P
- CSNK1D: symbol qual_CSNK1D; KEGG hsa:1453; GeneID 1453; OMIM:600864; Ensembl ENSG00000141551; UniProt P48730 CSNK1D; hgnc HGNC:2452; EC 2.7.11.1. Original Kegg Entry Description for “CSNK1D, HCKID”: casein kinase 1, delta (EC:2.7.11.1)
- PRKC: symbol qual_PRKC; KEGG hsa:5578; KEGG hsa:5579; KEGG hsa:5582; GeneID 5578; GeneID 5579; GeneID 5582; OMIM:176960; OMIM:176970. Original Kegg Entry Description for “PRKCA, AAG6, MGC129900, MGC129901, PKC-alpha, PKCA, PRKACA”: protein kinase C, alpha Description for “PRKCB, MGC41878, PKC-beta, PKCB, PRKCB1, PRKCB2”: protein kinase C, beta Description for “PRKCG, MGC57564, PKC-gamma, PKCC, PKCG, SCA14”: protein kinase C, gamma (EC:2.7.11.13)
- NO: symbol qual_NO; KEGG C00533; CHEBI:16480. Original Kegg Entry Nitrogen monoxide All given names: Nitric oxide NO Nitrogen monoxide Formula: NO
- Serotonin: symbol qual_Serotonin; KEGG C00780; CHEBI:28790. Original Kegg Entry Enteramine All given names: Serotonin 3-(2-Aminoethyl)-1H-indol-5-ol 5-Hydroxytryptamine Enteramine Formula: C10H12N2O
- Glutamate: symbol qual_Glutamate; KEGG C00025; CHEBI:16015. Original Kegg Entry Glutamate All given names: L-Glutamate L-Glutamic acid L-Glutaminic acid Glutamate Formula: C5H9NO4
- GNAI: symbol qual_GNAI; KEGG hsa:2770; KEGG hsa:2771; KEGG hsa:2773; GeneID 2770; GeneID 2771; GeneID 2773; OMIM:139310; OMIM:139360. Original Kegg Entry Description for “GNAI1, Gi”: guanine nucleotide binding protein (G protein), alpha inhibiting activity polypeptide 1 Description for “GNAI2, GIP, GNAI2B, H_LUCA15.1, H_LUCA16.1”: guanine nucleotide binding protein (G protein), alpha inhibiting activity polypeptide 2 Description for “GNAI3, 87U6, FLJ26559”: guanine nucleotide binding protein (G protein), alpha inhibiting activity polypeptide 3
- GJD2: symbol qual_GJD2; KEGG hsa:2697; KEGG hsa:57369; GeneID 2697; GeneID 57369; OMIM:121014; OMIM:607058; Ensembl ENSG00000152661; Ensembl ENSG00000159248. Original Kegg Entry Description for “GJA1, AVSD3, CX43, DFNB38, GJAL, HSS, ODDD”: gap junction protein, alpha 1, 43kDa Description for “GJD2, CX36, GJA9, MGC138315, MGC138319”: gap junction protein, delta 2, 36kDa
- GJA1: symbol qual_GJA1; KEGG hsa:2697; GeneID 2697; OMIM:121014; Ensembl ENSG00000152661; UniProt P17302 GJA1; hgnc HGNC:4274. Original Kegg Entry Description for “GJA1, AVSD3, CX43, DFNB38, GJAL, HSS, ODDD”: gap junction protein, alpha 1, 43kDa
- Dopamine: symbol qual_Dopamine; KEGG C03758; CHEBI:18243. Original Kegg Entry 2-(3,4-Dihydroxyphenyl)ethylamine All given names: Dopamine 4-(2-Aminoethyl)-1,2-benzenediol 4-(2-Aminoethyl)benzene-1,2-diol 3,4-Dihydroxyphenethylamine 2-(3,4-Dihydroxyphenyl)ethylamine Formula: C8H11NO2
- Arterenol: symbol qual_Arterenol; KEGG C00547; CHEBI:18357. Original Kegg Entry 4-[(1R)-2-Amino-1-hydroxyethyl]-1,2-benzenediol All given names: L-Noradrenaline Noradrenaline Norepinephrine Arterenol 4-[(1R)-2-Amino-1-hydroxyethyl]-1,2-benzenediol Formula: C8H11NO3
- MAPK7: symbol qual_MAPK7; KEGG hsa:5598; GeneID 5598; OMIM:602521; Ensembl ENSG00000166484; UniProt Q13164 MAPK7; hgnc HGNC:6880; EC 2.7.11.24. Original Kegg Entry Description for “MAPK7, BMK1, ERK4, ERK5, PRKM7”: mitogen-activated protein kinase 7 (EC:2.7.11.24)
- MAP3K2: symbol qual_MAP3K2; KEGG hsa:10746; GeneID 10746; OMIM:609487; Ensembl ENSG00000169967; UniProt Q9Y2U5 MAP3K2; hgnc HGNC:6854; EC 2.7.11.25. Original Kegg Entry Description for “MAP3K2, MEKK2, MEKK2B”: mitogen-activated protein kinase kinase kinase 2 (EC:2.7.11.25)
- MAP2K5: symbol qual_MAP2K5; KEGG hsa:5607; GeneID 5607; OMIM:602520; Ensembl ENSG00000137764; UniProt Q13163 MAP2K5; UniProt B4DE43 MAP2K5; hgnc HGNC:6845; EC 2.7.12.2. Original Kegg Entry Description for “MAP2K5, HsT17454, MAPKK5, MEK5, PRKMK5”: mitogen-activated protein kinase kinase 5 (EC:2.7.12.2)
- PRKG: symbol qual_PRKG; KEGG hsa:5592; KEGG hsa:5593; GeneID 5592; GeneID 5593; OMIM:176894; OMIM:601591; Ensembl ENSG00000185532; Ensembl ENSG00000138669. Original Kegg Entry Description for “PRKG1, 1, DKFZp686K042, FLJ36117, MGC71944, PKG, PRKG1B, PRKGR1B, cGK, cGK_1, cGK1, cGKI, cGKI-BETA, cGKI-alpha”: protein kinase, cGMP-dependent, type I (EC:2.7.11.12) Description for “PRKG2, PRKGR2, cGKII”: protein kinase, cGMP-dependent, type II (EC:2.7.11.12)
- HTR2: symbol qual_HTR2; KEGG hsa:3356; KEGG hsa:3357; KEGG hsa:3358; GeneID 3356; GeneID 3357; GeneID 3358; OMIM:182135; OMIM:601122. Original Kegg Entry Description for “HTR2A, 5-HT2A, HTR2”: 5-hydroxytryptamine (serotonin) receptor 2A Description for “HTR2B, 5-HT(2B), 5-HT2B”: 5-hydroxytryptamine (serotonin) receptor 2B Description for “HTR2C, 5-HT2C, 5-HTR2C, HTR1C”: 5-hydroxytryptamine (serotonin) receptor 2C
- CDK1: symbol qual_CDK1; KEGG hsa:983; GeneID 983; OMIM:116940; Ensembl ENSG00000170312; UniProt P06493 CDK1; UniProt B7Z3D6; hgnc HGNC:1722; EC 2.7.11.23. Original Kegg Entry Description for “CDK1, CDC2, CDC28A, DKFZp686L20222, MGC111195, P34CDC2”: cyclin-dependent kinase 1 (EC:2.7.11.23 2.7.11.22)
- LPAR1: symbol qual_LPAR1; KEGG hsa:1902; GeneID 1902; OMIM:602282; Ensembl ENSG00000198121; UniProt Q92633 LPAR1; UniProt Q5VZX0; hgnc HGNC:3166. Original Kegg Entry Description for “LPAR1, EDG2, GPR26, Gpcr26, LPA1, Mrec1.3, VZG1, edg-2, rec.1.3, vzg-1”: lysophosphatidic acid receptor 1
- PRK: symbol qual_PRK; KEGG hsa:5566; KEGG hsa:5567; KEGG hsa:5568; KEGG hsa:5613; GeneID 5566; GeneID 5567; GeneID 5568; GeneID 5613. Original Kegg Entry Description for “PRKACA, MGC102831, MGC48865, PKACA”: protein kinase, cAMP-dependent, catalytic, alpha (EC:2.7.11.11) Description for “PRKACB, DKFZp781I2452, MGC41879, MGC9320, PKACB”: protein kinase, cAMP-dependent, catalytic, beta (EC:2.7.11.11) Description for “PRKACG, KAPG, PKACg”: protein kinase, cAMP-dependent, catalytic, gamma (EC:2.7.11.11) Description for “PRKX, PKX1”: protein kinase, X-linked (EC:2.7.11.1)
- TJP1: symbol qual_TJP1; KEGG hsa:7082; GeneID 7082; OMIM:601009; Ensembl ENSG00000104067; UniProt Q07157 TJP1; UniProt Q6MZU1; hgnc HGNC:11827. Original Kegg Entry Description for “TJP1, DKFZp686M05161, MGC133289, ZO-1”: tight junction protein 1 (zona occludens 1)
- TUBB: symbol qual_TUBB; KEGG hsa:10381; KEGG hsa:10382; KEGG hsa:10383; KEGG hsa:203068; KEGG hsa:347688; KEGG hsa:347733; KEGG hsa:56604; KEGG hsa:7280. Original Kegg Entry Description for “TUBB3, CDCBM, CFEOM3A, TUBB4, beta-4”: tubulin, beta 3 class III Description for “TUBB4A, TUBB4, TUBB5, beta-5”: tubulin, beta 4A class IVa Description for “TUBB4B, Beta2, TUBB2, TUBB2C”: tubulin, beta 4B class IVb Description for “TUBB, M40, MGC117247, MGC16435, OK/SW-cl.56, TUBB1, TUBB5”: tubulin, beta class I Description for “TUBB8, FLJ40100, bA631M21.2”: tubulin, beta 8 class VIII Description for “TUBB2B, DKFZp566F223, FLJ98847, MGC8685, bA506K6.1”: tubulin, beta 2B class IIb Description for “TUBB2A, TUBB, TUBB2, dJ40E16.7”: tubulin, beta 2A class IIa D
- ADCY: symbol qual_ADCY; KEGG hsa:107; KEGG hsa:108; KEGG hsa:109; KEGG hsa:111; KEGG hsa:112; KEGG hsa:113; KEGG hsa:114; KEGG hsa:115. Original Kegg Entry Description for “ADCY1, AC1”: adenylate cyclase 1 (brain) (EC:4.6.1.1) Description for “ADCY2, AC2, FLJ16822, FLJ45092, HBAC2, KIAA1060, MGC133314”: adenylate cyclase 2 (brain) (EC:4.6.1.1) Description for “ADCY3, AC3, KIAA0511”: adenylate cyclase 3 (EC:4.6.1.1) Description for “ADCY5, AC5”: adenylate cyclase 5 (EC:4.6.1.1) Description for “ADCY6, AC6, DKFZp779F075, KIAA0422”: adenylate cyclase 6 (EC:4.6.1.1) Description for “ADCY7, AC7, FLJ36387, KIAA0037”: adenylate cyclase 7 (EC:4.6.1.1) Description for “ADCY8, AC8, ADCY3, HBAC1”: adenylate cyclase 8 (brain) (EC:4.6.1.1)
- SRC: symbol qual_SRC; KEGG hsa:6714; GeneID 6714; OMIM:190090; Ensembl ENSG00000197122; UniProt P12931 SRC; hgnc HGNC:11283; EC 2.7.10.2. Original Kegg Entry Description for “SRC, ASV, SRC1, c-SRC, p60-Src”: v-src sarcoma (Schmidt-Ruppin A-2) viral oncogene homolog (avian)
- TUBA: symbol qual_TUBA; KEGG hsa:10376; KEGG hsa:112714; KEGG hsa:113457; KEGG hsa:51807; KEGG hsa:7277; KEGG hsa:7278; KEGG hsa:7846; KEGG hsa:79861. Original Kegg Entry Description for “TUBA1B, K-ALPHA-1”: tubulin, alpha 1b Description for “TUBA3E”: tubulin, alpha 3e Description for “TUBA3D, H2-ALPHA, TUBA3C”: tubulin, alpha 3d Description for “TUBA8, TUBAL2”: tubulin, alpha 8 Description for “TUBA4A, FLJ30169, H2-ALPHA, TUBA1”: tubulin, alpha 4a Description for “TUBA3C, TUBA2, TUBA3D, bA408E5.3”: tubulin, alpha 3c Description for “TUBA1A, B-ALPHA-1, FLJ25113, LIS3, TUBA3”: tubulin, alpha 1a Description for “TUBAL3, FLJ21665, MGC119347, MGC119349”: tubulin, alpha-like 3 Description for “TUBA1C, MGC10851, MGC14580, TUBA6, bcm948”: tubulin,
- GUCY1: symbol qual_GUCY1; KEGG hsa:2977; KEGG hsa:2982; KEGG hsa:2983; GeneID 2977; GeneID 2982; GeneID 2983; OMIM:601244; OMIM:139396. Original Kegg Entry Description for “GUCY1A2, GC-SA2, GUC1A2”: guanylate cyclase 1, soluble, alpha 2 (EC:4.6.1.2) Description for “GUCY1A3, GC-SA3, GUC1A3, GUCA3, GUCSA3, GUCY1A1”: guanylate cyclase 1, soluble, alpha 3 (EC:4.6.1.2) Description for “GUCY1B3, GC-S-beta-1, GC-SB3, GUC1B3, GUCB3, GUCSB3, GUCY1B1”: guanylate cyclase 1, soluble, beta 3 (EC:4.6.1.2)
- MAPK: symbol qual_MAPK; KEGG hsa:5594; KEGG hsa:5595; GeneID 5594; GeneID 5595; OMIM:176948; OMIM:601795; Ensembl ENSG00000100030; Ensembl ENSG00000102882. Original Kegg Entry Description for “MAPK1, ERK, ERK2, ERT1, MAPK2, P42MAPK, PRKM1, PRKM2, p38, p40, p41, p41mapk”: mitogen-activated protein kinase 1 Description for “MAPK3, ERK-1, ERK1, ERT2, HS44KDAP, HUMKER1A, MGC20180, P44ERK1, P44MAPK, PRKM3, p44-ERK1, p44-MAPK”: mitogen-activated protein kinase 3
- MAP2K: symbol qual_MAP2K; KEGG hsa:5604; KEGG hsa:5605; GeneID 5604; GeneID 5605; OMIM:176872; OMIM:601263; Ensembl ENSG00000169032; Ensembl ENSG00000126934. Original Kegg Entry Description for “MAP2K1, MAPKK1, MEK1, MKK1, PRKMK1”: mitogen-activated protein kinase kinase 1 (EC:2.7.12.2) Description for “MAP2K2, FLJ26075, MAPKK2, MEK2, MKK2, PRKMK2”: mitogen-activated protein kinase kinase 2 (EC:2.7.12.2)
- RAF1: symbol qual_RAF1; KEGG hsa:5894; GeneID 5894; OMIM:164760; Ensembl ENSG00000132155; UniProt P04049 RAF1; hgnc HGNC:9829; EC 2.7.11.1. Original Kegg Entry Description for “RAF1, CRAF, NS5, Raf-1, c-Raf”: v-raf-1 murine leukemia viral oncogene homolog 1
- NRAS: symbol qual_NRAS; KEGG hsa:3265; KEGG hsa:3845; KEGG hsa:4893; GeneID 3265; GeneID 3845; GeneID 4893; OMIM:190020; OMIM:190070. Original Kegg Entry Description for “HRAS, C-BAS/HAS, C-H-RAS, C-HA-RAS1, CTLO, H-RASIDX, HAMSV, HRAS1, K-RAS, N-RAS, RASH1”: v-Ha-ras Harvey rat sarcoma viral oncogene homolog Description for “KRAS, C-K-RAS, K-RAS2A, K-RAS2B, K-RAS4A, K-RAS4B, KI-RAS, KRAS1, KRAS2, NS, NS3, RASK2”: v-Ki-ras2 Kirsten rat sarcoma viral oncogene homolog Description for “NRAS, ALPS4, N-ras, NRAS1, NS6”: neuroblastoma RAS viral (v-ras) oncogene homolog
- SOS: symbol qual_SOS; KEGG hsa:6654; KEGG hsa:6655; GeneID 6654; GeneID 6655; OMIM:182530; OMIM:601247; Ensembl ENSG00000115904; Ensembl ENSG00000100485. Original Kegg Entry Description for “SOS1, GF1, GGF1, GINGF, HGF, NS4”: son of sevenless homolog 1 (Drosophila) Description for “SOS2, FLJ25596”: son of sevenless homolog 2 (Drosophila)
- GRB2: symbol qual_GRB2; KEGG hsa:2885; GeneID 2885; OMIM:108355; Ensembl ENSG00000177885; UniProt P62993 GRB2; UniProt B0LPF3; hgnc HGNC:4566. Original Kegg Entry Description for “GRB2, ASH, EGFRBP-GRB2, Grb3-3, MST084, MSTP084, NCKAP2”: growth factor receptor-bound protein 2
- EGFR: symbol qual_EGFR; KEGG hsa:1956; KEGG hsa:5156; KEGG hsa:5159; GeneID 1956; GeneID 5156; GeneID 5159; OMIM:131550; OMIM:173490. Original Kegg Entry Description for “EGFR, ERBB, ERBB1, HER1, PIG61, mENA”: epidermal growth factor receptor Description for “PDGFRA, CD140A, MGC74795, PDGFR2, RHEPDGFRA”: platelet-derived growth factor receptor, alpha polypeptide (EC:2.7.10.1) Description for “PDGFRB, CD140B, JTK12, PDGFR, PDGFR1”: platelet-derived growth factor receptor, beta polypeptide
- PDGFB: symbol qual_PDGFB; KEGG hsa:1950; KEGG hsa:5154; KEGG hsa:5155; KEGG hsa:56034; KEGG hsa:80310; GeneID 1950; GeneID 5154; GeneID 5155. Original Kegg Entry Description for “EGF, HOMG4, URG”: epidermal growth factor Description for “PDGFA, PDGF-A, PDGF1”: platelet-derived growth factor alpha polypeptide Description for “PDGFB, FLJ12858, PDGF2, SIS, SSV, c-sis”: platelet-derived growth factor beta polypeptide Description for “PDGFC, FALLOTEIN, SCDGF”: platelet derived growth factor C Description for “PDGFD, IEGF, MGC26867, SCDGF-B, SCDGFB”: platelet derived growth factor D
- ADRB1: symbol qual_ADRB1; KEGG hsa:153; GeneID 153; OMIM:109630; Ensembl ENSG00000043591; UniProt P08588 ADRB1; hgnc HGNC:285. Original Kegg Entry Description for “ADRB1, ADRB1R, B1AR, BETA1AR, RHR”: adrenergic, beta-1-, receptor
- GNAS: symbol qual_GNAS; KEGG hsa:2778; GeneID 2778; OMIM:139320; Ensembl ENSG00000087460; UniProt P63092 GNAS; UniProt P84996 GNAS; UniProt O95467 GNAS; UniProt Q5JWF2 GNAS. Original Kegg Entry Description for “GNAS, AHO, C20orf45, GNAS1, GPSA, GSA, GSP, MGC33735, NESP, PHP1A, PHP1B, PHP1C, POH”: GNAS complex locus
- GNA: symbol qual_GNA; KEGG hsa:2767; KEGG hsa:2776; GeneID 2767; GeneID 2776; OMIM:139313; OMIM:600998; Ensembl ENSG00000088256; Ensembl ENSG00000156052. Original Kegg Entry Description for “GNA11, GNA-11”: guanine nucleotide binding protein (G protein), alpha 11 (Gq class) Description for “GNAQ, G-ALPHA-q, GAQ”: guanine nucleotide binding protein (G protein), q polypeptide
- GRM: symbol qual_GRM; KEGG hsa:2911; KEGG hsa:2915; GeneID 2911; GeneID 2915; OMIM:604473; OMIM:604102; Ensembl ENSG00000152822; Ensembl ENSG00000168959. Original Kegg Entry Description for “GRM1, GPRC1A, GRM1A, MGLUR1, MGLUR1A, mGlu1”: glutamate receptor, metabotropic 1 Description for “GRM5, GPRC1E, MGLUR5, mGlu5”: glutamate receptor, metabotropic 5
- DRD2: symbol qual_DRD2; KEGG hsa:1813; GeneID 1813; OMIM:126450; Ensembl ENSG00000149295; UniProt P14416 DRD2; hgnc HGNC:3023. Original Kegg Entry Description for “DRD2, D2DR, D2R”: dopamine receptor D2
- PLCB: symbol qual_PLCB; KEGG hsa:23236; KEGG hsa:5330; KEGG hsa:5331; KEGG hsa:5332; GeneID 23236; GeneID 5330; GeneID 5331; GeneID 5332. Original Kegg Entry Description for “PLCB1, EIEE12, FLJ45792, PI-PLC, PLC-154, PLC-I, PLC154, PLCB1A, PLCB1B”: phospholipase C, beta 1 (phosphoinositide-specific) (EC:3.1.4.11) Description for “PLCB2, FLJ38135”: phospholipase C, beta 2 (EC:3.1.4.11) Description for “PLCB3, FLJ37084”: phospholipase C, beta 3 (phosphatidylinositol-specific) (EC:3.1.4.11) Description for “PLCB4, FLJ16169, PI-PLC”: phospholipase C, beta 4 (EC:3.1.4.11)
- DRD1: symbol qual_DRD1; KEGG hsa:1812; GeneID 1812; OMIM:126449; Ensembl ENSG00000184845; UniProt P21728 DRD1; hgnc HGNC:3020. Original Kegg Entry Description for “DRD1, DADR, DRD1A”: dopamine receptor D1
- ITPR: symbol qual_ITPR; KEGG hsa:3708; KEGG hsa:3709; KEGG hsa:3710; GeneID 3708; GeneID 3709; GeneID 3710; OMIM:147265; OMIM:600144. Original Kegg Entry Description for “ITPR1, DKFZp313E1334, DKFZp313N1434, INSP3R1, IP3R, IP3R1, SCA15, SCA16”: inositol 1,4,5-trisphosphate receptor, type 1 Description for “ITPR2, IP3R2”: inositol 1,4,5-trisphosphate receptor, type 2 Description for “ITPR3, FLJ36205, IP3R, IP3R3”: inositol 1,4,5-trisphosphate receptor, type 3
- Cytokine-cytokine receptor interaction: symbol qual_Cytokinecytokine_receptor_interaction; KEGG hsa04060. Original Kegg Entry Cytokine-cytokine receptor interaction - Homo sapiens (human)
- Neuroactive ligand-receptor interaction: symbol qual_Neuroactive_ligandreceptor_interaction; KEGG hsa04080. Original Kegg Entry Neuroactive ligand-receptor interaction - Homo sapiens (human)
- Phosphatidylinositol signaling system: symbol qual_Phosphatidylinositol_signaling_system; KEGG hsa04070. Original Kegg Entry Phosphatidylinositol signaling system - Homo sapiens (human)
- Calcium signaling pathway: symbol qual_Calcium_signaling_pathway; KEGG hsa04020; GO:0019722. Original Kegg Entry Calcium signaling pathway - Homo sapiens (human)
- MAPK signaling pathway: symbol qual_MAPK_signaling_pathway; KEGG hsa04010. Original Kegg Entry MAPK signaling pathway - Homo sapiens (human)

Logical rules
- PRK: 
   inputs: ADCY (regulates)
- PRKC: 
   inputs: PLCB (regulates)
- ITPR: 
   inputs: PLCB (regulates)
- PRKC: 
   inputs: ITPR (regulates)
- PRKG: 
   inputs: GUCY1 (regulates)
- Lysophosphatidate: 
   inputs: LPAR1 (regulates)
- Arterenol: 
   inputs: ADRB1 (regulates)
- Dopamine: 
   inputs: DRD1 (regulates)
- Dopamine: 
   inputs: DRD2 (regulates)
- Serotonin: 
   inputs: HTR2 (regulates)
- Glutamate: 
   inputs: GRM (regulates)
- NO: 
   inputs: GUCY1 (regulates)
- GNAI: 
   inputs: LPAR1 (activates)
- NRAS: 
   inputs: GNAI (activates)
- RAF1: 
   inputs: NRAS (activates)
- MAP2K: 
   inputs: RAF1 (activates)
- MAPK: 
   inputs: MAP2K (activates)
- EGFR: 
   inputs: PDGFB (activates)
- GRB2: 
   inputs: EGFR (activates)
- SOS: 
   inputs: GRB2 (activates)
- NRAS: 
   inputs: SOS (activates)
- SRC: 
   inputs: EGFR (activates)
- MAP3K2: 
   inputs: SRC (activates)
- MAP2K5: 
   inputs: MAP3K2 (activates)
- MAPK7: 
   inputs: MAP2K5 (activates)
- GNAS: 
   inputs: ADRB1 (activates)
- GNAS: 
   inputs: DRD1 (activates)
- ADCY: 
   inputs: GNAS (activates)
- GNAI: 
   inputs: DRD2 (activates)
- GNA: 
   inputs: HTR2 (activates)
- GNA: 
   inputs: GRM (activates)
- PLCB: 
   inputs: GNA (activates)
- GJD2: 
   inputs: GJD2 (regulates)
- GJD2: 
   inputs: GJA1 (regulates)
- TUBA: 
   inputs: GJD2 (regulates)
- TUBB: 
   inputs: GJD2 (regulates)
- GJD2: 
   inputs: GJD2 (regulates)
- GJD2: 
   inputs: GJD2 (regulates)
- GJD2: 
   inputs: GJD2 (regulates)
- GJD2: 
   inputs: GJD2 (regulates)
- GJA1: 
   inputs: CSNK1D (activates)
- ADCY: 
   inputs: GNAI (inhibits)
- GJD2: 
   inputs: PRKG (regulates)
- GJD2: 
   inputs: PRKC (regulates)
- GJD2: 
   inputs: PRK (regulates)
- TJP1: 
   inputs: GJD2 (regulates)
- GJD2: 
   inputs: SRC (regulates)
- GJD2: 
   inputs: MAPK7 (inhibits)
- GJD2: 
   inputs: MAPK (inhibits)
- GJD2: 
   inputs: CDK1 (inhibits)
- GJD2: 
   inputs: PRK (regulates)
- GJD2: 
   inputs: PRKC (regulates)
- GJD2: 
   inputs: PRKG (regulates)
- GJD2: 
   inputs: MAPK7 (inhibits)
- GJD2: 
   inputs: MAPK (inhibits)
- GJD2: 
   inputs: SRC (regulates)